S-adenosyl-L-methionine biosynthesis in Methanospirillum hungatei JF-1 (strain ATCC 27890 / DSM 864 / NBRC 100397 / JF-1)

Class: Amino-acid biosynthesis

Member: 5'-deoxyadenosine deaminase, gene dadD (Mhun_2445), UniProt Q2FRU6, EC 3.5.4.41, 3.5.4.31, 3.5.4.4, 3.5.4.28
  5'-deoxyadenosine + H2O + H(+) => 5'-deoxyinosine + NH4(+) [RHEA:42892]
  S-adenosyl-L-homocysteine + H2O + H(+) => S-inosyl-L-homocysteine + NH4(+) [RHEA:20716]
  S-methyl-5'-thioadenosine + H2O + H(+) => S-methyl-5'-thioinosine + NH4(+) [RHEA:25025]
  adenosine + H2O + H(+) => inosine + NH4(+) [RHEA:24408]
  Cofactors: Zn(2+)
  Evidence for the pathway: by sequence model

Sub-pathway: S-adenosyl-L-methionine from L-methionine
Step 1 of 1: S-adenosylmethionine synthase, gene mat (Mhun_0923), UniProt Q2FN14, EC 2.5.1.6
  L-methionine + ATP + H2O = S-adenosyl-L-methionine + phosphate + diphosphate [RHEA:21080]
  Cofactors: Mg(2+)
  Evidence for the pathway: by sequence model
